Acaa1b, acetyl-Coenzyme A acyltransferase 1B (Rattus norvegicus)

Lipid-related gene in the LIPID MAPS Proteome Database (LMP013601). Gene ID 501072. UniProt P07871.

Synonyms: RGD1562373;
Map Location: 8q32
EC Number: 2.3.1.16
Catalytic Activity: Acyl-CoA + acetyl-CoA = CoA + 3-oxoacyl-CoA.
Induction: Peroxisomal thiolase is markedly induced (at the level of transcription) by various hypolipidemic compounds in parallel with the other two enzymes of the peroxisomal beta-oxidation system.
Pathway: Lipid metabolism; fatty acid metabolism.
Similarity: Belongs to the thiolase family
Subcellular Location: Peroxisome.
Subunit: Homodimer.
KEGG pathways: alpha-Linolenic acid metabolism; beta-Oxidation; Biosynthesis of unsaturated fatty acids; Fatty acid degradation; Fatty acid metabolism; Metabolic pathways; Peroxisome; PPAR signaling pathway; Valine, leucine and isoleucine degradation
GO function: acetyl-CoA C-acyltransferase activity (IEA)
GO process: fatty acid metabolic process (IEA)
GO component: peroxisome (IDA)
Domains: Thiolase; Thiolase, C-terminal; Thiolase, N-terminal; Thiolase, active site; Thiolase, acyl-enzyme intermediate active site; Thiolase, conserved site; Thiolase-like; Thiolase-like, subgroup